Organism: Homo sapiens
Source: CollecTRI2
Regulator class: candidate transcription cofactor
Content: signed links from curated resources and from text mining of abstracts (ExTRI2); counts in brackets are statements of an increase or a decrease

Activated targets (190):
- ABCB1 (ATP binding cassette subfamily B member 1): ExTRI2; PMID 32061752
- ABCC1: ExTRI2; PMID 32061752
- ABCG2: ExTRI2; PMID 32061752
- ACSL3 (acyl-CoA synthetase long chain family member 3): ExTRI2; PMID 33222186
- ADAM10: ExTRI2 (2 up, 0 down); PMID 28624220
- ADAMTS4: ExTRI2; PMID 27435272
- ADAMTS5: ExTRI2; PMID 27435272
- ANGPT1: ExTRI2; PMID 27634225
- AR: ExTRI2; PMID 34295814
- ARG1: ExTRI2; PMID 32520957
- ATF2 (activating transcription factor 2): ExTRI2; PMID 36209584
- ATF3: ExTRI2 (2 up, 1 down); PMID 33749723, 26255341, 11726207
- ATF4 (activating transcription factor 4): ExTRI2 (3 up, 0 down); PMID 33749723, 37823569, 35752087, 32145589, 14742429, 26268696, 30017320, 29940794
- ATF6: ExTRI2 (2 up, 0 down); PMID 10856300, 30625303
- ATG5: ExTRI2; PMID 35790428
- ATG7: ExTRI2; PMID 35790428
- BAIAP2: ExTRI2; PMID 23363253
- BAK1: ExTRI2; PMID 31963346
- BECN1: ExTRI2 (2 up, 1 down); PMID 32063713, 31931206, 35178901, 36750337
- BIRC2: ExTRI2; PMID 27122189
- BIRC3: ExTRI2; PMID 27122189
- BNIP3L: ExTRI2; PMID 25475719
- BST2: ExTRI2; PMID 30594400
- CASP12: ExTRI2; PMID 20798500, 20644335, 31081266
- CASP2: ExTRI2; PMID 24292555
- CCL5: ExTRI2; PMID 37432737
- CCN3: ExTRI2 (2 up, 1 down); PMID 29235329, 27025059, 26494037
- CCND1: ExTRI2; PMID 26934650, 26742428
- CD274: ExTRI2 (7 up, 0 down); PMID 32520957, 36918544, 32418990
- CD86: ExTRI2; PMID 32520957
- CDC42: ExTRI2; PMID 31326465
- CDH1: ExTRI2; PMID 36179879
- CDKN1A: ExTRI2 (2 up, 0 down); PMID 32628811, 26934650, 35170357
- CDKN1B: ExTRI2; PMID 26934650, 32628811
- CHRNA7: ExTRI2; PMID 33074245
- CLDN5: ExTRI2; PMID 31032939
- COL2A1 (collagen type II alpha 1 chain): ExTRI2; PMID 27435272
- CREB3L4: ExTRI2 (2 up, 0 down); PMID 28338058
- CTNNB1: ExTRI2 (2 up, 0 down); PMID 28825721
- DDIT3: ExTRI2 (33 up, 7 down); PMID 19139269, 33749723, 25925952, 30280609, 31814016, 26355342, 27166181, 33031913 and 40 more
- DDRGK1: ExTRI2; PMID 30842412
- DERL3: ExTRI2; PMID 36877072
- DLAT: ExTRI2; PMID 36270342
- DLD: ExTRI2; PMID 36270342
- EDEM1: ExTRI2 (5 up, 0 down); PMID 15063770, 14960590, 20070307, 16449189, 21329806, 36877072, 12586069
- EDEM2: ExTRI2 (2 up, 0 down); PMID 21525936, 16449189
- EDN1 (endothelin 1): ExTRI2 (2 up, 2 down); PMID 34020533, 31734650
- EGLN3: ExTRI2; PMID 33749723
- EIF2A (eukaryotic translation initiation factor 2A): ExTRI2 (2 up, 0 down); PMID 29531800, 24205197, 32145589, 35752087
- EIF2AK2: ExTRI2 (4 up, 0 down); PMID 36100091, 27021640
- EIF2AK3: ExTRI2; PMID 28358375
- ENC1: ExTRI2; PMID 26637326
- EPHX2 (epoxide hydrolase 2): ExTRI2; PMID 37915073
- ERBB3: ExTRI2; PMID 35347108
- EREG: ExTRI2 (3 up, 0 down); PMID 24330607
- ERG: ExTRI2; PMID 31032939
- ERP44: ExTRI2; PMID 29507125
- ETFA: ExTRI2; PMID 24394546
- ETS1 (ETS proto-oncogene 1, transcription factor): ExTRI2; PMID 21423203
- FASN: ExTRI2 (2 up, 0 down); PMID 21447637, 33222186
- FGF2: ExTRI2; PMID 22403402
- FGF21 (fibroblast growth factor 21): ExTRI2 (3 up, 0 down); PMID 25170079, 32265032, 33749723
- FN1: ExTRI2 (4 up, 0 down); PMID 31326465, 29074489, 34318710
- GADD45A: ExTRI2 (3 up, 0 down); PMID 37946177, 32033220, 29227599
- GDF10: ExTRI2 (3 up, 0 down); PMID 14742429, 18528784, 26551735, 36010550
- GDF15: ExTRI2 (2 up, 0 down); PMID 29482168, 33749723
- GNA12: ExTRI2; PMID 35198058
- GOT1 (glutamic-oxaloacetic transaminase 1): ExTRI2; PMID 23532846
- GPT: ExTRI2 (2 up, 0 down); PMID 23532846
- GRAMD4: ExTRI2; PMID 36738512
- GRP: ExTRI2 (2 up, 0 down); PMID 7814417
- HCAR2: ExTRI2 (2 up, 0 down); PMID 32039055
- HIF1A: ExTRI2 (2 up, 0 down); PMID 37711626, 32545307
- HMOX1: ExTRI2; PMID 31861550
- HSF1: ExTRI2; PMID 26018731
- HSP90B1: ExTRI2 (3 up, 0 down); PMID 7814417, 35752087, 21525936
- HSPA5: ExTRI2 (27 up, 1 down); PMID 15063770, 25922642, 34560123, 9637683, 12713871, 7814417, 9755171, 11823711 and 22 more
- ICAM1: ExTRI2; PMID 23911608
- IDH2 (isocitrate dehydrogenase (NADP(+)) 2): ExTRI2; PMID 29235326
- IFNB1: ExTRI2 (2 up, 0 down); PMID 28284523, 27021640
- IGF1: ExTRI2; PMID 27560636
- IGF2: ExTRI2 (2 up, 0 down); PMID 27560636
- IGFBP6 (insulin like growth factor binding protein 6): ExTRI2 (2 up, 1 down); PMID 29235329, 26494037, 27025059
- IL10: ExTRI2; PMID 32516575
- IL17A: ExTRI2; PMID 35171433
- IL18: ExTRI2; PMID 28137856
- IL1B: ExTRI2 (8 up, 1 down); PMID 25821218, 37494784, 33957479, 37432737, 25669150, 36263912, 31170431, 34953853 and 2 more
- IL23A: ExTRI2 (3 up, 0 down); PMID 28674530, 32520957
- IL4: ExTRI2 (4 up, 0 down); PMID 24100031
- IL5: ExTRI2; PMID 30355343, 30630412
- IL6: ExTRI2 (14 up, 2 down); PMID 30214606, 28222747, 31187548, 34295814, 34576160, 33957479, 37432737, 37494784 and 3 more
- KMT2B: ExTRI2; PMID 28284523
- KRT5: ExTRI2; PMID 27829216
- LDLR: ExTRI2 (2 up, 0 down); PMID 29208426
- LGR5: ExTRI2; PMID 24043762
- MANF: ExTRI2; PMID 29649564
- MAP1LC3A: ExTRI2 (5 up, 2 down); PMID 33298866, 28667325, 35178901, 28428258, 30636656, 36750337, 35790428
- MAP3K5: ExTRI2 (5 up, 0 down); PMID 31931206, 27470364, 25685256, 34083523, 22740450
- MAPK14: ExTRI2; PMID 30843874
- MAPK8: ExTRI2 (23 up, 3 down); PMID 28533271, 31931206, 27470364, 24936061, 27044747, 25685256, 35379745, 17464326 and 17 more
- MCL1: ExTRI2 (3 up, 0 down); PMID 24367627, 18701495, 37626037
- MMP9: ExTRI2 (2 up, 0 down); PMID 30899368, 27758098, 34318710
- MTOR: ExTRI2; PMID 35039048
- MTTP: ExTRI2; PMID 23040069
- MUL1: ExTRI2; PMID 36446169
- MYC: ExTRI2 (2 up, 0 down); PMID 31086333, 35453482
- NBR1: ExTRI2; PMID 25475719
- NCOA3: ExTRI2; PMID 27109102
- NFATC1: ExTRI2; PMID 32759820
- NLRP1: ExTRI2 (2 up, 0 down); PMID 30055408, 26086088
- NLRP3: ExTRI2 (3 up, 0 down); PMID 26971994, 29457838, 30953761
- NME6: ExTRI2; PMID 25335230
- NOD1: ExTRI2; PMID 37654182
- NOX4: ExTRI2 (4 up, 0 down); PMID 15572675, 33445069, 24911634
- NR5A1: ExTRI2; PMID 30853179
- NRIP1: ExTRI2; PMID 28222026
- NUAK2: ExTRI2; PMID 37421942
- OLFM4: ExTRI2; PMID 24043762
- OS9 (OS9 endoplasmic reticulum lectin): SIGNOR (2 up, 0 down); PMID 18417469
- OSBPL9: ExTRI2; PMID 32161797
- OSTN: ExTRI2; PMID 26449458
- P4HB: ExTRI2 (5 up, 0 down); PMID 37205565, 23040069, 11823711, 29507125, 30974903
- PCNA: ExTRI2; PMID 30899368, 36056472
- PDHX: ExTRI2; PMID 36270342
- PDIA4: ExTRI2; PMID 36877072
- PDIA5: ExTRI2; PMID 29507125
- PHGDH: ExTRI2; PMID 36053251, 37823569
- PKIA: ExTRI2; PMID 33885249
- PLAU: ExTRI2; PMID 25509186
- PLK2: ExTRI2; PMID 32878237
- PPP1R15A: ExTRI2 (2 up, 0 down); PMID 18082618, 35752087, 14742429, 37517582, 29227599
- PRKAA1: ExTRI2 (2 up, 0 down); PMID 21896783
- PRKAA2: ExTRI2 (2 up, 0 down); PMID 26755628
- PRKAR1A: ExTRI2; PMID 33885249
- PRPS1: ExTRI2 (2 up, 0 down); PMID 25816608
- PRPS2: ExTRI2 (2 up, 0 down); PMID 25816608
- PRPSAP1 (phosphoribosyl pyrophosphate synthetase associated protein 1): ExTRI2; PMID 25816608
- PRPSAP2: ExTRI2; PMID 25816608
- PTGES: ExTRI2 (2 up, 0 down); PMID 36624093, 31320508
- PTGS2: ExTRI2 (6 up, 0 down); PMID 28803844, 35562743, 31320508, 30420769, 31661132
- PTH: ExTRI2; PMID 23235147
- PTH1R: ExTRI2 (4 up, 0 down); PMID 23235147, 37588212
- PTHLH: ExTRI2; PMID 24863879
- PTPN1: ExTRI2 (5 up, 0 down); PMID 28455143, 34562874
- RAB3B: ExTRI2; PMID 32911332
- RAC1: ExTRI2; PMID 31326465
- RAD51: ExTRI2; PMID 36012375
- RHOA: ExTRI2; PMID 31326465
- RIGI: ExTRI2 (2 up, 1 down); PMID 37561833, 23684307, 29649448
- RIPK1: ExTRI2; PMID 26018731
- RIPK3: ExTRI2; PMID 31601679
- RPS6KA3: ExTRI2; PMID 32958832
- RRAD: ExTRI2; PMID 23363253
- SCD: ExTRI2 (3 up, 0 down); PMID 34105254, 32967957, 29381485
- SEC23B: ExTRI2; PMID 35304860
- SEC63: ExTRI2; PMID 37122003
- SELP: ExTRI2; PMID 23911608
- SERPINH1: ExTRI2 (2 up, 0 down); PMID 34676004
- SESN2: ExTRI2; PMID 26930721
- SGK3: ExTRI2 (2 up, 2 down); PMID 27560795, 31734653
- SLC17A5: ExTRI2; PMID 23532846
- SLC33A1: ExTRI2; PMID 22787145
- SLC5A1: ExTRI2; PMID 37502997
- SLC7A1: ExTRI2; PMID 20408811
- SNAI1: ExTRI2 (2 up, 0 down); PMID 28332555, 34318710
- SNAI2: ExTRI2 (2 up, 0 down); PMID 29235836, 28332555
- SOD2: ExTRI2 (2 up, 0 down); PMID 15305022
- SP7 (Sp7 transcription factor): ExTRI2 (2 up, 0 down); PMID 21415858
- SPHK2: ExTRI2; PMID 37439666
- SQSTM1: ExTRI2 (2 up, 0 down); PMID 32855642, 25475719
- SREBF1: ExTRI2; PMID 21447637
- STAT3: ExTRI2 (2 up, 0 down); PMID 25457211, 33513694
- SYVN1 (synoviolin 1): ExTRI2 (7 up, 0 down); PMID 12459480, 30475171, 29427280, 17967421, 25209846, 18664523
- TBX3 (T-box transcription factor 3): ExTRI2; PMID 26255341
- TIGIT: ExTRI2; PMID 35982235
- TNF: ExTRI2 (6 up, 3 down); PMID 25821218, 16581782, 37494784, 37432737, 34576160, 33957479, 35171433, 37654182 and 2 more
- TNFRSF10B: ExTRI2 (6 up, 2 down); PMID 17575157, 30118681, 17652336, 27025058, 25027654, 23335397, 36010550, 24994655 and 1 more
- TNFSF11: ExTRI2; PMID 37509086
- TOPORS: ExTRI2 (2 up, 0 down); PMID 25335230
- TP53TG1: ExTRI2 (2 up, 0 down); PMID 25335230
- TPSAB1: ExTRI2; PMID 35171433
- TRAF2: ExTRI2 (4 up, 1 down); PMID 25740014, 31931206, 27470364, 16581782, 21691066, 25797626
- TXNDC11 (thioredoxin domain containing 11): ExTRI2; PMID 36152228
- TXNDC5 (thioredoxin domain containing 5): ExTRI2 (2 up, 0 down); PMID 33691254, 29507125
- TXNIP: ExTRI2 (7 up, 3 down); PMID 22883233, 34614512, 31925927, 26858253, 22883234, 25249581, 37995517
- UCP1: ExTRI2 (5 up, 0 down); PMID 26568450
- VEGFA: ExTRI2 (10 up, 2 down); PMID 20221394, 33789142, 23583400, 28314264, 23395094, 19805353, 23350126, 17638880 and 1 more
- WFS1: ExTRI2; PMID 16195229, 16950141
- XBP1: ExTRI2 (104 up, 15 down); PMID 24991935, 31698846, 25087875, 28341998, 26254280, 16644724, 23711292, 34550724 and 191 more
- ZEB1: ExTRI2; PMID 29235836

Repressed targets (140):
- ABCC10 (ATP binding cassette subfamily C member 10): ExTRI2 (0 up, 3 down); PMID 36585626
- ACTA1 (actin alpha 1, skeletal muscle): ExTRI2; PMID 27226027, 36056472
- ADIPOQ (adiponectin, C1Q and collagen domain containing): ExTRI2 (1 up, 3 down); PMID 38129878, 28888981
- AFP (alpha fetoprotein): ExTRI2; PMID 26546044
- AIFM1 (apoptosis inducing factor mitochondria associated 1): ExTRI2; PMID 29227599
- AKAP12 (A-kinase anchoring protein 12): ExTRI2; PMID 33885249
- AKT1 (AKT serine/threonine kinase 1): ExTRI2 (2 up, 3 down); PMID 28455143, 26381511, 24786832
- ARHGAP35 (Rho GTPase activating protein 35): ExTRI2 (0 up, 3 down); PMID 31734653, 27560795
- BAX (BCL2 associated X, apoptosis regulator): ExTRI2 (2 up, 2 down); PMID 26090483, 30899368, 22543052, 31963346
- BCL2 (BCL2 apoptosis regulator): ExTRI2 (2 up, 2 down); PMID 26711306, 26934650, 34297411, 28588082, 22543052, 29990757
- BID (BH3 interacting domain death agonist): ExTRI2; PMID 37626037
- BLOC1S1 (biogenesis of lysosomal organelles complex 1 subunit 1): ExTRI2; PMID 25870107, 35587649
- BRCA1 (BRCA1 DNA repair associated): ExTRI2 (1 up, 1 down); PMID 36012375, 37561833
- CACNA1C (calcium voltage-gated channel subunit alpha1 C): ExTRI2; PMID 29474817
- CASP3 (caspase 3): ExTRI2 (0 up, 2 down); PMID 19139269, 23816533
- CCL2 (C-C motif chemokine ligand 2): ExTRI2 (1 up, 1 down); PMID 28065589, 26902174
- CCN2 (cellular communication network factor 2): ExTRI2 (0 up, 3 down); PMID 26494037, 25509186
- CCN4 (cellular communication network factor 4): ExTRI2 (0 up, 3 down); PMID 27025059, 26494037, 29235329
- CCN5 (cellular communication network factor 5): ExTRI2 (0 up, 3 down); PMID 27025059, 26494037, 29235329
- CD59 (CD59 molecule (CD59 blood group)): ExTRI2; PMID 20507909, 17585877
- CDH13 (cadherin 13): ExTRI2; PMID 37524131
- CEBPA (CCAAT enhancer binding protein alpha): ExTRI2; PMID 21407177
- CEBPB (CCAAT enhancer binding protein beta): ExTRI2; PMID 21407177
- CEBPD (CCAAT enhancer binding protein delta): ExTRI2; PMID 21407177
- CFTR (CF transmembrane conductance regulator): ExTRI2; PMID 22219383
- CHERP (calcium homeostasis endoplasmic reticulum protein): ExTRI2 (0 up, 3 down); PMID 35790428
- CLDN3 (claudin 3): ExTRI2 (0 up, 2 down); PMID 36476344
- CORIN (corin, serine peptidase): ExTRI2 (1 up, 4 down); PMID 25516437
- CXCL10 (C-X-C motif chemokine ligand 10): ExTRI2; PMID 28065589
- CXCL8 (C-X-C motif chemokine ligand 8): ExTRI2 (1 up, 1 down); PMID 25254627, 37494784
- CYP1A2 (cytochrome P450 family 1 subfamily A member 2): ExTRI2 (1 up, 1 down); PMID 22291093
- CYP2E1 (cytochrome P450 family 2 subfamily E member 1): ExTRI2 (1 up, 1 down); PMID 22291093
- DNAJB9 (DnaJ heat shock protein family (Hsp40) member B9): ExTRI2 (1 up, 1 down); PMID 15882996, 34719651, 37561833, 21853144
- DSP (desmoplakin): ExTRI2 (1 up, 2 down); PMID 33106375
- E2F1 (E2F transcription factor 1): ExTRI2 (0 up, 2 down); PMID 30452881
- ECE1 (endothelin converting enzyme 1): ExTRI2 (0 up, 3 down); PMID 31734650, 34020533
- EDNRA (endothelin receptor type A): ExTRI2 (1 up, 2 down); PMID 31734650
- EDNRB (endothelin receptor type B): ExTRI2 (1 up, 2 down); PMID 31734650, 34020533
- ERN2 (endoplasmic reticulum to nucleus signaling 2): ExTRI2 (1 up, 1 down); PMID 31170431, 36354214
- ESRRA (estrogen related receptor alpha): ExTRI2 (1 up, 1 down); PMID 28222026
- FADS2 (fatty acid desaturase 2): ExTRI2; PMID 37333095
- FAM162A (family with sequence similarity 162 member A): ExTRI2 (1 up, 1 down); PMID 28222026
- GADD45B (growth arrest and DNA damage inducible beta): ExTRI2; PMID 29227599
- GATA3 (GATA binding protein 3): ExTRI2; PMID 29097726
- GPC3 (glypican 3): ExTRI2 (1 up, 2 down); PMID 23598528
- GTF2F2 (general transcription factor IIF subunit 2): ExTRI2; PMID 29235836
- HAX1 (HCLS1 associated protein X-1): ExTRI2; PMID 22982986
- HSPA4 (heat shock protein family A (Hsp70) member 4): ExTRI2; PMID 23001845
- HTRA1 (HtrA serine peptidase 1): ExTRI2 (1 up, 2 down); PMID 25960008
- IDE (insulin degrading enzyme): ExTRI2 (2 up, 1 down); PMID 32857715
- IFNA1 (interferon alpha 1): ExTRI2; PMID 36053251
- IGF1R (insulin like growth factor 1 receptor): ExTRI2; PMID 27560636
- IGF2BP3 (insulin like growth factor 2 mRNA binding protein 3): ExTRI2 (1 up, 1 down); PMID 25960008
- IGFBP1 (insulin like growth factor binding protein 1): ExTRI2 (1 up, 1 down); PMID 25960008
- IGFBP2 (insulin like growth factor binding protein 2): ExTRI2 (1 up, 1 down); PMID 25960008
- IGFBP4 (insulin like growth factor binding protein 4): ExTRI2; PMID 27560636
- IGFBP7 (insulin like growth factor binding protein 7): ExTRI2 (0 up, 3 down); PMID 27025059, 26494037, 29235329
- IHH (Indian hedgehog signaling molecule): ExTRI2 (1 up, 1 down); PMID 37588212, 24863879
- INS (insulin): ExTRI2 (2 up, 6 down); PMID 18286202, 16950141, 26469794, 31925927
- INSIG2 (insulin induced gene 2): ExTRI2 (1 up, 1 down); PMID 36041455, 23363253
- INSR (insulin receptor): ExTRI2; PMID 23363253
- IRS2 (insulin receptor substrate 2): ExTRI2; PMID 23363253
- ITGB1 (integrin subunit beta 1): ExTRI2 (0 up, 2 down); PMID 25509186
- KCND3 (potassium voltage-gated channel subfamily D member 3): ExTRI2; PMID 29474817
- KCNH2 (potassium voltage-gated channel subfamily H member 2): ExTRI2; PMID 29474817
- KCNQ1 (potassium voltage-gated channel subfamily Q member 1): ExTRI2; PMID 29474817
- KIT (KIT proto-oncogene, receptor tyrosine kinase): ExTRI2 (0 up, 2 down); PMID 36476344
- LCN2 (lipocalin 2): ExTRI2; PMID 35989326
- LILRB1 (leukocyte immunoglobulin like receptor B1): ExTRI2; PMID 29507230
- MEST (mesoderm specific transcript): ExTRI2 (1 up, 1 down); PMID 29235836
- MICA (MHC class I polypeptide-related sequence A): ExTRI2 (0 up, 3 down); PMID 30452881
- MIR106B (microRNA 106b): ExTRI2; PMID 37946177
- MIR125A (microRNA 125a): ExTRI2; PMID 28588082
- MIR216B (microRNA 216b): ExTRI2; PMID 27173017
- MIR301A (microRNA 301a): ExTRI2; PMID 37946177
- MIR34A (microRNA 34a): ExTRI2 (0 up, 5 down); PMID 31281568, 26934650, 29764990
- MIR374A (microRNA 374a): ExTRI2; PMID 32911332
- MIR96 (microRNA 96): ExTRI2; PMID 32911332
- MMP13 (matrix metallopeptidase 13): ExTRI2 (1 up, 1 down); PMID 27435272, 24863879
- MRC2 (mannose receptor C-type 2): ExTRI2; PMID 38117250
- MSTN (myostatin): ExTRI2; PMID 34283807
- MUC2 (mucin 2, oligomeric mucus/gel-forming): ExTRI2 (0 up, 2 down); PMID 31170431
- MUC5AC (mucin 5AC, oligomeric mucus/gel-forming): ExTRI2 (2 up, 1 down); PMID 33760106, 37654182
- NCOA1 (nuclear receptor coactivator 1): ExTRI2 (0 up, 2 down); PMID 27560795
- NCOA2 (nuclear receptor coactivator 2): ExTRI2 (0 up, 2 down); PMID 27560795
- NNT (nicotinamide nucleotide transhydrogenase): ExTRI2 (0 up, 3 down); PMID 27560795
- NOS2 (nitric oxide synthase 2): ExTRI2 (2 up, 1 down); PMID 34953853, 35426809
- NR3C1 (nuclear receptor subfamily 3 group C member 1): ExTRI2 (1 up, 2 down); PMID 27560795, 31734653
- NUP62 (nucleoporin 62): ExTRI2 (0 up, 2 down); PMID 33298866, 35178901
- OLR1 (oxidized low density lipoprotein receptor 1): ExTRI2 (1 up, 2 down); PMID 25923692, 24911634
- P4HA2 (prolyl 4-hydroxylase subunit alpha 2): ExTRI2; PMID 37561833
- PDHA1 (pyruvate dehydrogenase E1 subunit alpha 1): ExTRI2; PMID 36270342
- PDHB (pyruvate dehydrogenase E1 subunit beta): ExTRI2; PMID 36270342
- PGRMC2 (progesterone receptor membrane component 2): ExTRI2 (1 up, 1 down); PMID 28222026
- PITRM1 (pitrilysin metallopeptidase 1): ExTRI2 (2 up, 2 down); PMID 32857715
- PKIG (cAMP-dependent protein kinase inhibitor gamma): ExTRI2; PMID 33885249
- PLAT (plasminogen activator, tissue type): ExTRI2 (0 up, 2 down); PMID 25509186
- PLAUR (plasminogen activator, urokinase receptor): ExTRI2 (1 up, 1 down); PMID 25509186
- PLK1 (polo like kinase 1): ExTRI2 (0 up, 2 down); PMID 22314839
- POMC (proopiomelanocortin): ExTRI2 (3 up, 2 down); PMID 9625363, 28028078, 27558934
- PPARG (peroxisome proliferator activated receptor gamma): ExTRI2 (1 up, 1 down); PMID 21407177, 30111834
- PPARGC1A (PPARG coactivator 1 alpha): ExTRI2 (0 up, 2 down); PMID 36123394
- PPP1R15B (protein phosphatase 1 regulatory subunit 15B): ExTRI2 (0 up, 3 down); PMID 26031337
- PPP3CA (protein phosphatase 3 catalytic subunit alpha): ExTRI2 (0 up, 3 down); PMID 27025059, 26494037, 29235329
- PRKDC (protein kinase, DNA-activated, catalytic subunit): ExTRI2 (0 up, 3 down); PMID 23001845
- PRRX1 (paired related homeobox 1): ExTRI2; PMID 32857719
- PSPH (phosphoserine phosphatase): ExTRI2; PMID 37823569
- PVR (PVR cell adhesion molecule): ExTRI2; PMID 25209846
- RHO (rhodopsin): ExTRI2 (0 up, 2 down); PMID 24664756, 22219383
- RNF183 (ring finger protein 183): ExTRI2 (1 up, 1 down); PMID 29507230
- RUNX2 (RUNX family transcription factor 2): ExTRI2; PMID 24863879
- RYBP (RING1 and YY1 binding protein): ExTRI2; PMID 25335230
- SCN5A (sodium voltage-gated channel alpha subunit 5): ExTRI2; PMID 29474817
- SESN1 (sestrin 1): ExTRI2 (0 up, 2 down); PMID 25335230
- SGK1 (serum/glucocorticoid regulated kinase 1): ExTRI2 (0 up, 3 down); PMID 27560795, 31734653
- SIRT1 (sirtuin 1): ExTRI2; PMID 36034777
- SLC2A4 (solute carrier family 2 member 4): ExTRI2; PMID 29609616
- SLC39A6 (solute carrier family 39 member 6): ExTRI2; PMID 28222026
- SLURP1 (secreted LY6/PLAUR domain containing 1): ExTRI2 (1 up, 1 down); PMID 25509186
- SOCS1 (suppressor of cytokine signaling 1): ExTRI2; PMID 30185587
- SOCS3 (suppressor of cytokine signaling 3): ExTRI2; PMID 30185587
- SOX9 (SRY-box transcription factor 9): ExTRI2; PMID 24863879
- SPAG4 (sperm associated antigen 4): ExTRI2; PMID 32857719, 35180817
- SPARC (secreted protein acidic and cysteine rich): ExTRI2; PMID 22718352, 31062076
- STC2 (stanniocalcin 2): ExTRI2; PMID 27560636
- TAC1 (tachykinin precursor 1): ExTRI2 (0 up, 2 down); PMID 34192507
- TBX21 (T-box transcription factor 21): ExTRI2; PMID 29097726
- TCF3 (transcription factor 3): ExTRI2 (1 up, 1 down); PMID 29235836, 28332555
- TFPI2 (tissue factor pathway inhibitor 2): ExTRI2; PMID 37561833
- TGFB1 (transforming growth factor beta 1): ExTRI2 (3 up, 1 down); PMID 26927933, 24451129
- TGIF1 (TGFB induced factor homeobox 1): ExTRI2; PMID 32857719
- TMBIM6 (transmembrane BAX inhibitor motif containing 6): ExTRI2; PMID 34562874
- TOB1 (transducer of ERBB2, 1): ExTRI2; PMID 37561833
- TP53 (tumor protein p53): ExTRI2; PMID 25509187
- TP53BP1 (tumor protein p53 binding protein 1): ExTRI2 (1 up, 1 down); PMID 25335230
- TRIM16 (tripartite motif containing 16): ExTRI2; PMID 28222026
- XRCC1 (X-ray repair cross complementing 1): ExTRI2 (0 up, 3 down); PMID 23001845
- YAP1 (Yes1 associated transcriptional regulator): ExTRI2 (0 up, 2 down); PMID 36215479
- ZEB2 (zinc finger E-box binding homeobox 2): ExTRI2 (1 up, 1 down); PMID 32857719, 28332555
- ZMAT3 (zinc finger matrin-type 3): ExTRI2; PMID 25335230

Targets with no sign in the literature, given a positive sign by the database's default rules (67):
- NR3C2 (nuclear receptor subfamily 3 group C member 2): ExTRI2; PMID 31734653
- GTF2B (general transcription factor IIB): ExTRI2; PMID 29235836
- HOXC6 (homeobox C6): ExTRI2; PMID 26255341
- DICER1 (dicer 1, ribonuclease III): ExTRI2; PMID 35361260
- INSIG1 (insulin induced gene 1): ExTRI2; PMID 23363253
- TNFRSF1A (TNF receptor superfamily member 1A): ExTRI2; PMID 27025058
- IKZF1 (IKAROS family zinc finger 1): ExTRI2; PMID 35361260
- MAPK9 (mitogen-activated protein kinase 9): ExTRI2; PMID 31578497
- MDM2 (MDM2 proto-oncogene): ExTRI2; PMID 25509187
- RPIA (ribose 5-phosphate isomerase A): ExTRI2; PMID 29236388
- TKT (transketolase): ExTRI2; PMID 29236388
- CD70 (CD70 molecule): ExTRI2; PMID 27025058
- MYBL1 (MYB proto-oncogene like 1): ExTRI2; PMID 29235836
- PAX6 (paired box 6): ExTRI2; PMID 36753664
- PERP (p53 apoptosis effector related to PMP22): ExTRI2; PMID 25509187
- TRIM3 (tripartite motif containing 3): ExTRI2; PMID 9323131, 21444684
- LHX6 (LIM homeobox 6): ExTRI2; PMID 35180817
- IL13 (interleukin 13): ExTRI2; PMID 30355343
- IRF4 (interferon regulatory factor 4): ExTRI2; PMID 35361260
- EPAS1 (endothelial PAS domain protein 1): ExTRI2; PMID 26255341
- PBXIP1 (PBX homeobox interacting protein 1): ExTRI2; PMID 36753664
- GOT2 (glutamic-oxaloacetic transaminase 2): ExTRI2; PMID 29235326
- TALDO1 (transaldolase 1): ExTRI2; PMID 29236388
- LHX1 (LIM homeobox 1): ExTRI2; PMID 35180817
- MALAT1 (metastasis associated lung adenocarcinoma transcript 1): ExTRI2; PMID 32323831
- LITAF (lipopolysaccharide induced TNF factor): ExTRI2; PMID 27025058
- ERLIN2 (ER lipid raft associated 2): ExTRI2; PMID 22681620
- CASP8 (caspase 8): ExTRI2; PMID 25476903
- FAM168B (family with sequence similarity 168 member B): ExTRI2; PMID 35361260
- MEIS2 (Meis homeobox 2): ExTRI2; PMID 36753664
- IRS1 (insulin receptor substrate 1): ExTRI2; PMID 23363253
- PRDM1 (PR/SET domain 1): ExTRI2; PMID 35361260
- COL18A1 (collagen type XVIII alpha 1 chain): ExTRI2; PMID 27758098
- DNAJC14 (DnaJ heat shock protein family (Hsp40) member C14): ExTRI2; PMID 15882996
- RICTOR (RPTOR independent companion of MTOR complex 2): ExTRI2; PMID 35361260
- KLF13 (KLF transcription factor 13): ExTRI2; PMID 35361260
- PDIA6 (protein disulfide isomerase family A member 6): ExTRI2; PMID 34719651
- CDK12 (cyclin dependent kinase 12): ExTRI2; PMID 35361260
- TNFRSF11B (TNF receptor superfamily member 11b): ExTRI2; PMID 27025058
- MEIS1 (Meis homeobox 1): ExTRI2; PMID 36753664
- PBX3 (PBX homeobox 3): ExTRI2; PMID 36753664
- EIF2AK1 (eukaryotic translation initiation factor 2 alpha kinase 1): ExTRI2; PMID 29227599
- TNFRSF21 (TNF receptor superfamily member 21): ExTRI2; PMID 27025058
- GCLM (glutamate-cysteine ligase modifier subunit): ExTRI2; PMID 31861550
- NOTCH1 (notch receptor 1): ExTRI2; PMID 35361260
- ATR (ATR checkpoint kinase): ExTRI2; PMID 35361260
- MYOCD (myocardin): ExTRI2; PMID 32039481
- ID1 (inhibitor of DNA binding 1): ExTRI2; PMID 28847931
- TRADD (TNFRSF1A associated via death domain): ExTRI2; PMID 27025058
- ME2 (malic enzyme 2): ExTRI2; PMID 29235326
- ERAP1 (endoplasmic reticulum aminopeptidase 1): ExTRI2; PMID 31896552
- USP7 (ubiquitin specific peptidase 7): ExTRI2; PMID 25509187
- E2F8 (E2F transcription factor 8): ExTRI2; PMID 26255341
- PSAT1 (phosphoserine aminotransferase 1): ExTRI2; PMID 37823569
- SNX9 (sorting nexin 9): ExTRI2; PMID 27025059, 29235329
- APP (amyloid beta precursor protein): ExTRI2; PMID 32690944
- ORC1 (origin recognition complex subunit 1): ExTRI2; PMID 31007149
- LHX2 (LIM homeobox 2): ExTRI2; PMID 35180817
- DERL2 (derlin 2): ExTRI2; PMID 16449189
- SEC16A (SEC16 homolog A, endoplasmic reticulum export factor): ExTRI2; PMID 28067262
- SDHB (succinate dehydrogenase complex iron sulfur subunit B): ExTRI2; PMID 29235326
- AHR (aryl hydrocarbon receptor): ExTRI2; PMID 31734653
- PGLS (6-phosphogluconolactonase): ExTRI2; PMID 29236388
- MEIS3 (Meis homeobox 3): ExTRI2; PMID 35180817
- FOXF1 (forkhead box F1): ExTRI2; PMID 26255341
- CENPF (centromere protein F): ExTRI2; PMID 35361260
- NEUROD1 (neuronal differentiation 1): ExTRI2; PMID 28847931

Regulator: ERN1 (endoplasmic reticulum to nucleus signaling 1)
